Pathway: L-histidine biosynthesis
Organism: Gluconobacter oxydans (strain 621H) (Gluconobacter suboxydans)

Class: Amino-acid biosynthesis

Sub-pathway: L-histidine from 5-phospho-alpha-D-ribose 1-diphosphate
Step 1 of 9: ATP phosphoribosyltransferase, gene hisG (GOX0990), UniProt Q5FS84, EC 2.4.2.17
  1-(5-phospho-beta-D-ribosyl)-ATP + diphosphate = 5-phospho-alpha-D-ribose 1-diphosphate + ATP [RHEA:18473]
  Location: Cytoplasm
  Function: Catalyzes the condensation of ATP and 5-phosphoribose 1-diphosphate to form N'-(5'-phosphoribosyl)-ATP (PR-ATP). Has a crucial role in the pathway because the rate of histidine biosynthesis seems to be controlled primarily by regulation of HisG enzymatic activity.
  Evidence for the pathway: by sequence model
Step 1 of 9: ATP phosphoribosyltransferase regulatory subunit, gene hisZ (GOX1447), UniProt Q5FR00
  Location: Cytoplasm
  Function: Required for the first step of histidine biosynthesis. May allow the feedback regulation of ATP phosphoribosyltransferase activity by histidine.
  Evidence for the pathway: by sequence model
Step 2 of 9: Phosphoribosyl-ATP pyrophosphatase, gene hisE (GOX0484), UniProt Q5FTN2, EC 3.6.1.31
  1-(5-phospho-beta-D-ribosyl)-ATP + H2O = 1-(5-phospho-beta-D-ribosyl)-5'-AMP + diphosphate + H(+) [RHEA:22828]
  Location: Cytoplasm
  Evidence for the pathway: by sequence model
Step 3 of 9: Phosphoribosyl-AMP cyclohydrolase, gene hisI (GOX2021), UniProt Q5FPD9, EC 3.5.4.19
  1-(5-phospho-beta-D-ribosyl)-5'-AMP + H2O = 1-(5-phospho-beta-D-ribosyl)-5-[(5-phospho-beta-D-ribosylamino)methylideneamino]imidazole-4-carboxamide [RHEA:20049]
  Cofactors: Mg(2+), Zn(2+)
  Location: Cytoplasm
  Evidence for the pathway: by sequence model
Step 5 of 9: Imidazole glycerol phosphate synthase subunit HisF, gene hisF (GOX0483), UniProt Q5FTN3, EC 4.3.2.10
  5-[(5-phospho-1-deoxy-D-ribulos-1-ylimino)methylamino]-1-(5-phospho-beta-D-ribosyl)imidazole-4-carboxamide + L-glutamine = D-erythro-1-(imidazol-4-yl)glycerol 3-phosphate + 5-amino-1-(5-phospho-beta-D-ribosyl)imidazole-4-carboxamide + L-glutamate + H(+) [RHEA:24793]
  Location: Cytoplasm
  Evidence for the pathway: by sequence model
Step 5 of 9: Imidazole glycerol phosphate synthase subunit HisH, gene hisH (GOX0481), UniProt Q5FTN5, EC 4.3.2.10, 3.5.1.2
  5-[(5-phospho-1-deoxy-D-ribulos-1-ylimino)methylamino]-1-(5-phospho-beta-D-ribosyl)imidazole-4-carboxamide + L-glutamine = D-erythro-1-(imidazol-4-yl)glycerol 3-phosphate + 5-amino-1-(5-phospho-beta-D-ribosyl)imidazole-4-carboxamide + L-glutamate + H(+) [RHEA:24793]
  L-glutamine + H2O = L-glutamate + NH4(+) [RHEA:15889]
  Location: Cytoplasm
  Evidence for the pathway: by sequence model
Step 6 of 9: Imidazoleglycerol-phosphate dehydratase, gene hisB (GOX0479), UniProt Q5FTN7, EC 4.2.1.19
  D-erythro-1-(imidazol-4-yl)glycerol 3-phosphate = 3-(imidazol-4-yl)-2-oxopropyl phosphate + H2O [RHEA:11040]
  Location: Cytoplasm
  Evidence for the pathway: by sequence model
Step 7 of 9: Histidinol-phosphate aminotransferase 1, gene hisC1 (GOX1171), UniProt Q5FRR4, EC 2.6.1.9
  L-histidinol phosphate + 2-oxoglutarate = 3-(imidazol-4-yl)-2-oxopropyl phosphate + L-glutamate [RHEA:23744]
  Cofactors: pyridoxal 5'-phosphate
  Evidence for the pathway: by sequence model
Step 7 of 9: Histidinol-phosphate aminotransferase 2, gene hisC2 (GOX1700), UniProt Q5FQA6, EC 2.6.1.9
  L-histidinol phosphate + 2-oxoglutarate = 3-(imidazol-4-yl)-2-oxopropyl phosphate + L-glutamate [RHEA:23744]
  Cofactors: pyridoxal 5'-phosphate
  Evidence for the pathway: by sequence model
Step 9 of 9: Histidinol dehydrogenase, gene hisD (GOX0991), UniProt Q5FS83, EC 1.1.1.23
  L-histidinol + 2 NAD(+) + H2O = L-histidine + 2 NADH + 3 H(+) [RHEA:20641]
  Cofactors: Zn(2+)
  Evidence for the pathway: by sequence model
